One subsystem of iIS312_Trypomastigote, a genome-scale metabolic model of Trypanosoma cruzi Dm28c: 10 reactions and 12 genes.

- 2-Oxoglutarate + H+ + Lipoamide C8H15NOS2 <=> CO2 + S Succinyldihydrolipoamide C12H20NO4S2 in the mitochondria. Oxoglutarate dehydrogenase  lipoamide (EC 1.2.4.2), encoded by TCDM_02290 and TCDM_07647.
- CoA + S Succinyldihydrolipoamide C12H20NO4S2 => Dihydrolipoamide C8H17NOS2 + Succinyl-CoA in the mitochondria. Oxoglutarate dehydrogenase  dihydrolipoamide S succinyltransferase (EC 2.3.1.61), encoded by TCDM_06392.
- ATP C10H12N5O13P3 + CoA + Succinate <=> ADP C10H12N5O10P2 + Phosphate + Succinyl-CoA in the mitochondria. Succinate  CoA ligase  ADP forming (EC 6.2.1.5), encoded by TCDM_08325.
- FAD + Succinate <=> FADH2 + Fumarate in the mitochondria. Succinate dehydrogenase (EC 1.3.5.1), encoded by TCDM_06962.
- Fumarate + H2O <=> L-Malate in the mitochondria. Fumarase  mitochondrial (EC 4.2.1.2), encoded by TCDM_06503.
- L-Malate + NAD+ <=> H+ + NADH + Oxaloacetate in the mitochondria. Malate dehydrogenase  mitochondrial (EC 1.1.1.37, 1.1.1.299), encoded by TCDM_04024.
- Acetyl-CoA + H2O + Oxaloacetate => Citrate + CoA + H+ in the mitochondria. Citrate synthase (EC 2.3.3.16, 2.3.3.1, 2.3.3.3), encoded by TCDM_02367.
- Citrate <=> Isocitrate in the mitochondria. Aconitate hydratase (EC 4.2.1.3), encoded by TCDM_02343.
- Isocitrate + NADP+ => 2-Oxoglutarate + CO2 + NADPH in the mitochondria. Isocitrate dehydrogenase  NADP (EC 1.1.1.42), encoded by TCDM_07659.
- Fumarate + H+ + NADH => NAD+ + Succinate in the mitochondria. Fumaratereductase,nad,mitochondrion, encoded by TCDM_03631 or TCDM_07892.

Subsystem: Citric Acid Cycle